CYP711A1, cytochrome P450, family 711, subfamily A, polypeptide 1 (Arabidopsis thaliana)

Lipid-related gene in the LIPID MAPS Proteome Database (LMP010071). Gene ID 817157. UniProt B9DFU2.

Synonyms: cytochrome P450; family 711; MAX1; MORE AXILLARY BRANCHES 1; polypeptide 1; subfamily A; T1D16.19; T1D16_19
Alternate names: cytochrome P450, family 711, subfamily A, polypeptide 1
EC Number: 1.14.-.-
Summary: Encodes a protein with similarity to thromboxane-A synthase, member of the CYP711A cytochrome P450 family. MAX1 is a specific repressor of vegetative axillary buds generated by the axillary meristem. Expressed in vascular traces in the rosette stem and axillary buds throughout plant development. Mutants have increased axillary branches. Along with MAX3,4 thought to mediate control of shoot branching via synthesis of a signal molecule which is transported over long distance mediated by MAX2. cDNA supports the existence of the longer transcript predicted for this locus, no cDNA isolated for shorter transcript. MAX1 downregulates 11 genes involved in flavonoid pathway (CHS, CHI, F3H, F3'H, FLS, DFR, ANS, UFGT, RT, AAC and GST).
Cofactor: Name=heme; Xref=ChEBI:CHEBI:30413; Evidence={ECO:0000250};
Disruption Phenotype: Increased shoot branching. {ECO:0000269 PubMed:15737939, ECO:0000269 PubMed:16387852, ECO:0000269 PubMed:20667910, ECO:0000269 PubMed:21119045, ECO:0000269 PubMed:23204501}.
Function: Acts downstream of CCD7/MAX3 and CCD8/MAX4 in strigolactone signaling pathway and may be implicated in synthesis of carotenoid-derived branch regulators. Acts as a positive regulator of the flavonoid pathway in the late vegetative stage plant. Strigolactones are hormones that inhibit tillering and shoot branching through the MAX-dependent pathway, contribute to the regulation of shoot architectural response to phosphate- limiting conditions and function as rhizosphere signal that stimulates hyphal branching of arbuscular mycorrhizal fungi and trigger seed germination of root parasitic weeds. {ECO:0000269 PubMed:15737939, ECO:0000269 PubMed:16387852}.
Similarity: Belongs to the cytochrome P450 family. {ECO:0000305}.
Subcellular Location: Membrane {ECO:0000305}; Single-pass membrane protein.
Tissue Specificity: Expressed in the vascular cylinder (including the pericycle) in roots, the cambial region of vascular bundles in inflorescence stems and the vascular junctions of axillary regions in leaves and flowers. {ECO:0000269 PubMed:15737939}.
GO function: heme binding (IEA); iron ion binding (IEA); monooxygenase activity (IEA); oxidoreductase activity, acting on paired donors, with incorporation or reduction of molecular oxygen (IEA)
GO process: auxin polar transport (IMP); carotenoid biosynthetic process (TAS); positive regulation of flavonoid biosynthetic process (IEP); regulation of meristem structural organization (IMP); secondary shoot formation (IMP)
GO component: integral component of membrane (IEA)
Domains: Cytochrome P450; Cytochrome P450, E-class, group I; Cytochrome P450, conserved site